Nucleotide Metabolism in Staphylococcus aureus subsp. aureus N315
Subsystem of iSB619, a genome-scale metabolic model of Staphylococcus aureus subsp. aureus N315. It holds 3 reactions and 3 genes.

1. GMP reductase, EC 1.7.1.7
   GMP + 2 H+ + NADPH → IMP + NADP+ + Ammonium  (cytosol)
   Genes: SA_RS06660

2. Uridylate kinase (dUMP), EC 2.7.4.13, 2.7.4.4, 2.7.4.9
   ATP + DUMP ⇌ ADP + DUDP  (cytosol)
   Genes: pyrH [SA_RS06240]

3. Xanthine phosphoribosyltransferase, EC 2.4.2.8, 2.4.2.22
   5-Phospho-alpha-D-ribose 1-diphosphate + Xanthine → Diphosphate + Xanthosine 5'-phosphate  (cytosol)
   Genes: SA_RS02135

Genes: SA_RS06660, pyrH, SA_RS02135